3-(4-methylpiperazin)-8-oxo-8H-acenaphtho(1,2-b)pyrrole-9-carbonitrile
Homo sapiens, Comparative Toxicogenomics Database, MeSH C553472

3-(4-methylpiperazin)-8-oxo-8H-acenaphtho(1,2-b)pyrrole-9-carbonitrile results in increased activity of protein:
- ATM (PMID 19182866)

Interactions in context:
- 3-(4-methylpiperazin)-8-oxo-8H-acenaphtho(1,2-b)pyrrole-9-carbonitrile results in increased phosphorylation of and results in increased degradation of POLR2A protein (PMID 19182866)
- 3-(4-methylpiperazin)-8-oxo-8H-acenaphtho(1,2-b)pyrrole-9-carbonitrile results in increased phosphorylation of and results in increased expression of and results in increased activity of TP53 protein (PMID 19182866)
